A compound

## Properties
- Formula: C20H22N2O
- Exact mass: 306.1732
- Mol weight: 306.4015

## Classification
- Pesticides > Pesticides > Insecticides > Acaricides

Name of this compound: Fenazaquin
KEGG compound C18727

## Cross-references
- CAS: 120928-09-8
- PubChem: 124489401
- ChEBI: 38593
